Reaction: UDP (MNXM1102130) + G00165 (MNXM97345) = UDP-D-glucuronate (MNXM1104892) + G00164 (MNXM13392)
Not balanced or not checked.
Compounds:
- UDP (MNXM1102130; keggG:G10619)
- G00165 (MNXM97345; keggG:G00165)
- UDP-D-glucuronate (MNXM1104892; keggG:G10612)
- G00164 (MNXM13392; keggG:G00164)

The same reaction in each source database:
- KEGG: G00164 + UDP-D-glucuronate <=> G00165 + UDP

Names: N-acetylglucosaminyl-proteoglycan 4-beta-glucuronosyltransferase
EC numbers: 2.4.1.225 (N-acetylglucosaminyl-proteoglycan 4-beta-glucuronosyltransferase)
Source identifiers: KEGG R10138
MetaNetX MNXR113507
